Azinomycin B biosynthetic gene cluster (DoBISCUIT) (part 2 of 2)

Organism: Streptomyces sahachiroi; strain NRRL 2485 (=NBRC 13928)

- Azino_00205 (EU240558 29496-29675, +): putative glutamate/alpha-aminoadipate carrier protein LysW. aziridino[1,2a]pyrrolidinyl amino acid; 2.1 modification addition of extender units
  PMID 18635006: Characterization of the azinomycin B biosynthetic gene cluster revealing a different iterative type I polyketide synthase for naphthoate biosynthesis. (Chem Biol. , 2008) Curator's comment: Azinomycin B生合成遺伝子クラスターの報告。 このAzi gene clusterのcloning, sequence解析ではこのORFが取得されていないため、特に記述なし。 [PMID:19620981]で参照論文として採用されている。 Related Reference ACC Q9ZND7 PmId Curator's comment: Blast id51% Thermus thermophilus HB27_orfF OrfF (UniProt, GenBank) LysW (PubMed) LysXはalpha-aminoadipate(AAA)に対するアミノ受容体として低分子蛋白質のC末端glutamate基を利用することから、その低分子蛋白質の候補としてLysXの上流にあり、C末端にEDWGE保存配列をもつ54a.a.のLysWが取得された。 LysWのE54A変異株を作製。この株はlysineを生産出来なかったことから、LysWのGlu54はlysine生合成に必須であることが示された。 まず、AAAはLysWのC末Glu54のgamma-carboxyl基に付着され、それからその側鎖はLysW結合型でlysyl側鎖へと変換されることが示された。つまりLysWは、AAAのアミノ基に対するN-修飾基としてだけでなく、carrier protein や protein scaffoldとしても機能することが明らかとなった。 本論文にて、azinomycin BのAziC7とAziC4の間に59a.a.のLysWと相同性を示すputative ORFを見つけ、その配列に保存された4つのシステイン残基と特異的配列[EDWGE]を見つけたと記述あり。しかし、azinomycin B cluster論文では遺伝子としてannotateされていないORFであると記載あり。 このORFが見つかったことから、類似したLysX-LysW systemが一次代謝だけでなく二次代謝のためにも使われると示唆されている。 --- UniProtではQ5SH22: T.thermophilus (strain HB8)のrefとして[PMID:19620981]が登録されているが、この論文で使用されているのはstrain HB27である。 Q9ZND7はstrain HB27のORFで、Q5SH22とAA配列が100%一致している。 Q72HE5は[PMID:19620981]でref採用されているstrain HB27のゲノムシークエンス論文[PMID:15064768]で登録されたORFだが32aaしかなく、Q9ZND7のC末側と完全一致する。 以上からQ9ZND7をstrain HB27でのLysWに相当するentryとして採用した。 ACC Q4JAQ0 PmId Curator's comment: Blast id43% Sulfolobus acidocaldarius_lysW(argW) Alpha-aminoadipate/g
- aziC4 (Azino_00210, EU240558 29678-30658, +): putative LysW-glutamyl-phosphate/LysW-aminoadipyl-phosphate reductase. aziridino[1,2a]pyrrolidinyl amino acid; 2.1 modification addition of extender units
  note: N-acetyl-gamma-glutamyl-phosphate reductase
  PMID 18635006: Characterization of the azinomycin B biosynthetic gene cluster revealing a different iterative type I polyketide synthase for naphthoate biosynthesis. (Chem Biol. , 2008) Curator's comment: Azinomycin B生合成遺伝子クラスターの報告。 aziC4: N-acetyl-gamma-glutamyl-phosphate reductase AziC2-C11は、3つめのbuilding blockであるaziridino[1,2a]pyrrolidinyl amino acidの生合成に関与すると想定される。 AziC3, AziC4はオルニチン生合成経路の酵素と相同性を示す。AziC4はN-acetylglutamyl-gamma-semialdehydeを形成するための還元に関与する可能性が示唆された。 Related Reference ACC O50146 PmId Curator's comment: Blast id44% Thermus thermophilus HB27_argC2(argC, lysY) N-acetyl-gamma-glutamyl-phosphate/N-acetyl-gamma-aminoadipyl-phosphate reductase (EC 1.2.1.-/1.2.1.38) LysW, LysXを用いるlysine生合成経路の報告。 異種性発現、精製して得たLysW, LysX, LysY, LysZ, LysJ and LysKをputative cofactorsと共に反応させると、相当量のlysineが検出された。どれかひとつでも酵素を省略すると、lysine産生は観察されない。 LysZによってリン酸化されたalpha-aminoadipate(AAA)部分を含む中間体、その後LysYによって形成されるAAA semialdehyde部分を含む中間体は、実験はしてみているがそれらがおそらく不安定であったため検出できていない。 Family/Domain FD IPR000706 Curator's comment: [IPR000706] N-acetyl-gamma-glutamyl-phosphate reductase, type 1 (Family) HAMAP MF_00150 N-acetyl-gamma-glutamyl-phosphate reductase(EC 1.2.1.38)_argC
- aziC3 (Azino_00220, EU240558 30737-31615, +): putative LysW-glutamate/LysW-aminoadipate kinase. aziridino[1,2a]pyrrolidinyl amino acid; 2.1 modification addition of extender units; EC 2.7.2.-
  note: acetylglutamate kinase
  PMID 18635006: Characterization of the azinomycin B biosynthetic gene cluster revealing a different iterative type I polyketide synthase for naphthoate biosynthesis. (Chem Biol. , 2008) Curator's comment: Azinomycin B生合成遺伝子クラスターの報告。 aziC3: N-acetylglutamate kinase AziC2-C11は、3つめのbuilding blockであるaziridino[1,2a]pyrrolidinyl amino acidの生合成に関与すると想定される。 AziC3, AziC4はオルニチン生合成経路の酵素と相同性を示す。AziC3はリン酸化によって、N-acetylglutamic acidのgamma-carboxyl基を活性化する可能性が示唆された。 Related Reference ACC Q4JAQ2 PmId Curator's comment: Blast id31% Sulfolobus acidocaldarius_argB/lysZ(Saci_0751) Acetylglutamate/acetylaminoadipate kinase lysZ homologであるSaci_0751は、LysW-AAAとLysW-glutamateの両複合体をリン酸化することを示した。つまり、lysineとarginine生合成の両方で機能することが出来る。 ACC O50147 PmId Curator's comment: Blast id37% Thermus thermophilus HB27_(TT_C1541) Putative acetylglutamate kinase-like protein このentryはLysZに相当。 LysW, LysXを用いるlysine生合成経路の報告。 異種性発現、精製して得たLysW, LysX, LysY, LysZ, LysJ and LysKをputative cofactorsと共に反応させると、相当量のlysineが検出された。どれかひとつでも酵素を省略すると、lysine産生は観察されない。 LysZによってリン酸化されたalpha-aminoadipate(AAA)部分を含む中間体、その後LysYによって形成されるAAA semialdehyde部分を含む中間体は、実験はしてみているがそれらがおそらく不安定であったため検出できていない。
- aziC10 (Azino_00230, EU240558 31608-32738, +): putative LysW-ornithine/LysW-gamma-lysine hydrolase. aziridino[1,2a]pyrrolidinyl amino acid; 2.1 modification addition of extender units
  note: N-acetyl-ornithine/N-acetyl-lysine deacetylase
  PMID 18635006: Characterization of the azinomycin B biosynthetic gene cluster revealing a different iterative type I polyketide synthase for naphthoate biosynthesis. (Chem Biol. , 2008) Curator's comment: Azinomycin B生合成遺伝子クラスターの報告。 aziC10: N-acetyl-ornithine/N-acetyl-lysine deacetylase AziC2-C11は、3つめのbuilding blockであるaziridino[1,2a]pyrrolidinyl amino acidの生合成に関与すると想定される。 deacylase familyに属するAziC10はdeacylation反応を触媒し、azinomycin B骨格組み立てのために重要なbuilding blockとしてaziridino[1,2a]pyrrolidinyl amino acidを放出すると想定される。 Related Reference ACC Q8VUS5 PmId Curator's comment: Thermus thermophilus HB27_lysK(TT_C1396) Acetyl-lysine deacetylase [PMID:11852094] argE homologのknockout mutantを作製、この株を最少培地で培養したところlysineの添加により生育が著しく改善したことから、この遺伝子をlysKと命名。精製したlysKは、N(2)-acetyllysineとN(2)-acetylornithineに対して同程度のdeacetylating activitiesを示した。 [PMID:19620981] LysKのlysine-releasing activityがgamma-linkage特異的であることを(i) LysW-alpha-Lys, (ii) 13-alpha-Lys ,(iii) 13-gamma-Lysを基質として用い確かめた。この結果より、中間体のC末端の結合はgamma-peptide結合であり、LysKは厳密なgamma結合特異性を持つことを示した。LysKの機能は、lysine生合成の最終ステップにおいてLysW-gamma-Lysからlysineを遊離させることだと証明した。
- aziC8 (Azino_00240, EU240558 32741-33559, +): putative oxidoreductase. aziridino[1,2a]pyrrolidinyl amino acid; 2.1 modification addition of extender units
  note: acyl-CoA dehydrogenase/reductase 33636
  PMID 18635006: Characterization of the azinomycin B biosynthetic gene cluster revealing a different iterative type I polyketide synthase for naphthoate biosynthesis. (Chem Biol. , 2008) Curator's comment: [PMID:18635006(2008)] Azinomycin B生合成遺伝子クラスターの報告。 aziC8: Acyl-CoA dehydrogenase/reductase AziC2-C11は、3つめのbuilding blockであるaziridino[1,2a]pyrrolidinyl amino acidの生合成に関与すると想定される。 AziC8は、short chain acyl-CoA dehydrogenase/reductasesのfamilyと相同性を示す。alpha-beta dehydrogenationは、1つめの窒素を含んだ5員環の閉環を開始するために要求されると示唆される。 azi gene cluster内に明白な候補遺伝子はないが、2つめのaziridine環の閉環のため、末端のhydroxylは優れた脱離基を形成することで活性化されうると考察している。 Related Reference ACC Q9RA05 PmId Curator's comment: Blast id36% Rhodococcus erythropolis_limC (-)-trans-carveol dehydrogenase R. erythropolis DCL14のcarveol → carvone (dichlorophenolindophenol-dependent oxidation)を触媒するnicotinoprotein= carveol dehydrogenase (CDH)を精製、酵素学的性質を解析している。 LimCはlimonene分解に関与する酵素をコードすると同定された。 ACC Q27YP6 PmId Curator's comment: Blast id36% Streptomyces hygroscopicus Putative short chain dehydrogenase HPLCを用いてdehydrogenase活性、逆反応(reductase活性)、酵素学的解析を行い、Hyg26は広い基質特異性を持つ NAD+/NADH-dependent oxidoreductaseであることが示され、5''-dihydrohygromycin Aとhygromycin Aの可逆性の相互変換を触媒する事を示した。
- aziA5 (Azino_00250, EU240558 33636-38261, +): non-ribosomal peptide synthetase. 1.2 NRPS
  note: NRPS(C-A-PCP-RE)
  modules and substrates: B5 threonine
  domain order (lower case is inactive): C - A - PCP - R
  PMID 18635006: Characterization of the azinomycin B biosynthetic gene cluster revealing a different iterative type I polyketide synthase for naphthoate biosynthesis. (Chem Biol. , 2008) Curator's comment: Azinomycin B生合成遺伝子クラスターの報告。 aziA1-A5はmodular NRPS genesで、推定産物は非定型的なNRPS systemを構成する。 aziA5: NRPS (C-A-PCP-RE) RE= additional reductase domain AziA5のC末にあるRE domainは、aldehydeを形成するために必要なのではないかと推測している。 AziA5-Aの基質特異性を与えるコードはDFWSVGMVHKと同定。この結果から、AziA5-A domainは4つめのbuilding blockとして役立つかもしれないThrを認識、活性化すると想像される。
- aziB (Azino_00260, EU240558 38515-43854, +): polyketide synthase. iterative 5-methyl-naphthoic acid; 1.1 PKS
  note: iterative type I PKS: KS-AT-DH-KR-ACP
  modules and substrates: A1 acetyl-CoA; malonyl-CoA
  domain order (lower case is inactive): KS - AT - TH - KR - ACP
  PMID 18635006: Characterization of the azinomycin B biosynthetic gene cluster revealing a different iterative type I polyketide synthase for naphthoate biosynthesis. (Chem Biol. , 2008) PMID 26731610: Polyketide Ring Expansion Mediated by a Thioesterase, Chain Elongation and Cyclization Domain, in Azinomycin Biosynthesis: Characterization of AziB and AziG. (Biochemistry. , 2016) Curator's comment: [PMID: 18635006](2008) Azinomycin B生合成遺伝子クラスターの報告。 aziB: Iterative type I PKS (KS-AT-DH-KR-ACP) iterative decarboxylative condensationにより1つのacetyl-CoAと5つのmalonyl-CoAsからnascent linear hexaketideのアセンブリが行われるのに関与すると推測している。 aziBのみをhost S.albusにて発現させた株(AL1004)の培養上清は5-methyl-naphthoic acid(NPA)を産生したことから、bicyclic aromatic compound 5-methyl-NPAの生合成にiterative type I PKSとしてAziBが関与する事が明白であることを示した。 aziBのKR domainとDH domainをそれぞれinactiveにしたものをhost S.albusにて発現させた株を作製し、5-methyl-NPA形成のためにAziBのKR,DH domainは必須であることを確かめた。 buliding block 3-methoxy-5-methyl-NPAの生合成経路を確立するため、S.albusにaziB, B1, B2を導入した株を作製し、3-methoxy-5-methyl-NPAの産生を確認した。この結果から、配列解析で割り当てられたaziB1, B2の機能が確認され、azinomycin B骨格を組み立てるNRPS AziA1の基質として3-methoxy-5-methyl-NPAが強く支持された。 AziB, NcsB, ChlB1, MdpB, MchA, WcbR(control)のKR Domain配列でアライメント作製。 AziBのKR配列は触媒残基(K, S, Q, Y, N)を全て保存していたことから、keto基を還元する活性があると推測した。その一方、active site groove(溝)のH残基と特徴づけられたLDD motifが保存されていなかったので、AziBのKR domainはA1 type KR familyであり、もっぱらL-hydroxy構造を産出するためにketo基で機能すると推測された。 --- [PMID: 26731610](2016) 予想と異なりPKS(AziB)だけでは5-methyl naphthoate部分を形成することができず、2-methylbenzoic acidが形成された
- aziU1 (Azino_00270, EU240558 44054-44827, +): hypothetical protein. 5.3 uncharacterized protein (biosynthesis involved)
  note: conserved hypothetical protein
  PMID 18635006: Characterization of the azinomycin B biosynthetic gene cluster revealing a different iterative type I polyketide synthase for naphthoate biosynthesis. (Chem Biol. , 2008) PMID 23039858: Essential role of an unknown gene aziU3 in the production of antitumor antibiotic azinomycin B verified by utilizing optimized genetic manipulation systems for Streptomyces sahachiroi. (FEMS Microbiol Lett. , 2012) Curator's comment: [PMID:18635006](2008) Azinomycin B生合成遺伝子クラスターの報告。 aziU1: Unknown protein aziU1,U2,U3はstart and stop codonsがoverlapしていることから、翻訳共役される可能性が示唆された。 配列からの機能推定はできなかった。 これらのORFがazinomycin Bの生合成に関与するかはわかっていない。 --- [PMID:23039858](2012) in-fame deletion and complementation experimentsの結果から、3つのunknown genes (aziU1, aziU2 and aziU3)は、azinomycin B 生合成に必須の遺伝子であることが示された。 AziU1の機能解析はされていない。
- aziU2 (Azino_00280, EU240558 44838-45503, +): hypothetical protein. 5.3 uncharacterized protein (biosynthesis involved)
  note: hypothetical protein
  PMID 18635006: Characterization of the azinomycin B biosynthetic gene cluster revealing a different iterative type I polyketide synthase for naphthoate biosynthesis. (Chem Biol. , 2008) PMID 23039858: Essential role of an unknown gene aziU3 in the production of antitumor antibiotic azinomycin B verified by utilizing optimized genetic manipulation systems for Streptomyces sahachiroi. (FEMS Microbiol Lett. , 2012) Curator's comment: [PMID:18635006](2008) Azinomycin B生合成遺伝子クラスターの報告。 aziU2: Unknown protein aziU1,U2,U3はstart and stop codonsがoverlapしていることから、翻訳共役される可能性が示唆された。 配列からの機能推定はできなかった。 これらのORFがazinomycin Bの生合成に関与するかはわかっていない。 --- [PMID:23039858](2012) in-fame deletion and complementation experimentsの結果から、3つのunknown genes (aziU1, aziU2 and aziU3)は、azinomycin B 生合成に必須の遺伝子であることが示された。 AziU2の機能解析はされていない。
- aziU3 (Azino_00290, EU240558 45500-46513, +): hypothetical protein. 5.3 uncharacterized protein (biosynthesis involved)
  note: hypothetical protein
  PMID 18635006: Characterization of the azinomycin B biosynthetic gene cluster revealing a different iterative type I polyketide synthase for naphthoate biosynthesis. (Chem Biol. , 2008) PMID 23039858: Essential role of an unknown gene aziU3 in the production of antitumor antibiotic azinomycin B verified by utilizing optimized genetic manipulation systems for Streptomyces sahachiroi. (FEMS Microbiol Lett. , 2012) Curator's comment: [PMID:18635006](2008) Azinomycin B生合成遺伝子クラスターの報告。 aziU3: Unknown protein aziU1,U2,U3はstart and stop codonsがoverlapしていることから、翻訳共役される可能性が示唆された。 配列からの機能推定はできなかった。 これらのORFがazinomycin Bの生合成に関与するかはわかっていない。 --- [PMID:23039858](2013) in-fame deletion and complementation experimentsの結果から、3つのunknown genes (aziU1, aziU2 and aziU3)は、azinomycin B 生合成に必須の遺伝子であることが示された。 また、aziU3の過剰発現株だけがazinomycin B産生を著しく改善したことが判明している(Shan Wang & Jing He, unpublished)。 AziU3はBtrH (pfam14399)のconserved domainを保存しており、AziU3のBLASTP解析の結果と合わせて、AziU3はazinomycin Bのnonribosomal peptide鎖を組み立てる珍しいNRPS systemか、前例のないazabicyclic環の生合成に関与していると示された。 AziU3の生化学的調査は行われていない。
- aziC2 (Azino_00300, EU240558 46593-47456, +): putative alpha-amino acid--LysW ligase. aziridino[1,2a]pyrrolidinyl amino acid; 2.1 modification addition of extender units
  note: ribosomal protein S6 modification protein
  PMID 18635006: Characterization of the azinomycin B biosynthetic gene cluster revealing a different iterative type I polyketide synthase for naphthoate biosynthesis. (Chem Biol. , 2008) Curator's comment: Azinomycin B生合成遺伝子クラスターの報告。 aziC2: Lysine biosynthesis enzyme LysX AziC2-C11は、3つめのbuilding blockであるaziridino[1,2a]pyrrolidinyl amino acidの生合成に関与すると想定される。 AziC2は細菌のlysine生合成経路で2-aminoadipateのN-acetylationを触媒するLysXと相同性を示すことから、aziridino[1,2a]pyrrolidinyl amino acid生合成に関する1st stepは、alpha-amino基の保護により、Gluで始まると示唆される。 Related Reference ACC Q72HE6 PmId Curator's comment: Blast id44% Thermus thermophilus HB27_(TT_C1543) Ribosomal protein S6 modification protein complete genome sequence由来 O50144も同じくT. thermophilus HB27での配列だが、同じ領域に相補ORF(lysR)が同定されており、実験報告もある。AA配列はQ72HE6と100%一致する。 --- [PMID:19620981](2009) この論文はQ5SH23: T.thermophilus (strain HB8)のrefとして登録されているが、使用されているのはstrain HB27である。 LysXは、ATPを用いたリン酸化で活性化されたLysWのGlu54のgamma-carboxyl基にalpha-aminoadipate(AAA)のアミノ基がアタックすることでLysW-gamma-AAAを形成する、と提唱。 反応で放出される無機リン酸をモニターすることで、LysXの活性を測定している。1.5mMのwild-type LysW, AAA, ATPをLysXとインキュベーションしたら、1.5mMのリン酸が放出された。 LysWの代わりにLysW (E54A) または APE_1462a(C末にEDWGEを保存しているAeropyrum pernixでのLysW homolog)を使うと無視できるくらいのリン酸しか放出しかなかったので、LysXはLysWのC末glutamate残基だけでなく、LysWの他の部分(たぶん球状のドメイン)も特異的に認識する。 LysW, AAA, ATPに対するLysXのkinetic parametersを測定。 LysWに対するKm値は、AAA, ATPより著しく低い。 --- cf.[PMID:22712232](2012) Article in Japanese LysX/LysWを介したアミノ酸修飾システムに関し、日本語で概要が読める。 ACC Q4J8E7 PmId Curator's comment: Blast id32% Sulfolobus 
- aziC1 (Azino_00310, EU240558 47453-48184, +): hypothetical protein. 5.4 hypothetical protein
  note: conserved hypothetical protein
  PMID 18635006: Characterization of the azinomycin B biosynthetic gene cluster revealing a different iterative type I polyketide synthase for naphthoate biosynthesis. (Chem Biol. , 2008) Curator's comment: Azinomycin B生合成遺伝子クラスターの報告。 aziC1: Branched-chain-amino-acid aminotransferase AziC1は、分枝アミノ酸の酸化的脱アミノ化を触媒してalpha-keto acidsを形成する分枝鎖アミノ酸aminotransferasesのfamilyに属することから、NRPS AziA3によってazinomycin Bのpeptidyl backboneへ取り込まれる2つめのbuilding block = alpha-ketoisovaleric acidの生合成を担うかもしれない。 配列解析のみ。
- aziC9 (Azino_00320, EU240558 48254-49513, +): putative cytochrome P450. aziridino[1,2a]pyrrolidinyl amino acid; 2.1 modification addition of extender units
  note: cytochrome P450
  PMID 18635006: Characterization of the azinomycin B biosynthetic gene cluster revealing a different iterative type I polyketide synthase for naphthoate biosynthesis. (Chem Biol. , 2008) Curator's comment: Azinomycin B生合成遺伝子クラスターの報告。 aziC9: Cytochrome P450 hydroxylase AziC2-C11は、3つめのbuilding blockであるaziridino[1,2a]pyrrolidinyl amino acidの生合成に関与すると想定される。 AziC9はP450 monooxygenase familyに似ているので、C4位でのhydroxyl基導入のために働くことが支持される。配列解析のみ。 Related Reference ACC Q9L9F9 PmId PMID 11325587: Coumarin formation in novobiocin biosynthesis: beta-hydroxylation of the aminoacyl enzyme tyrosyl-S-NovH by a cytochrome P450 NovI. (Chem Biol. , 2001) Curator's comment: Blast id30% Streptomyces sphaeroides_novI novobiocin生合成遺伝子 NovH, NovI の機能同定をしている。NovH, NovI をE.coli にて発現・精製し、coumarin形成の初段階であるtyrosineの活性化とoxygenationについて見ている。 NovI は、tyrosyl-S-NovH acyl enzymeに特異性をもつcytochrome P450-type monooxygenaseとして機能するhemeタンパク。 NovHとNovI は、beta-OH-Tyr中間体を形成するためにtyrosineの活性化とbeta-hydroxylationを担うとしている。
- aziA8 (Azino_00330, EU240558 49525-50274, +): putative type II thioesterase. 1.4 Other
  note: thioesterase type II
  PMID 18635006: Characterization of the azinomycin B biosynthetic gene cluster revealing a different iterative type I polyketide synthase for naphthoate biosynthesis. (Chem Biol. , 2008) Curator's comment: Azinomycin B生合成遺伝子クラスターの報告。 aziA8: Thioesterase azinomycin Bのcluster内にdiscrete TEは3つあり(AziA6, AziA7, AziA8)。 AziA8に関してコメントない。 Related Reference ACC Q846W2 NITE Monen_00290 PmId PMID 16984884: Identification of NanE as the thioesterase for polyether chain release in nanchangmycin biosynthesis. (Chem Biol. , 2006) Curator's comment: Streptomyces cinnamonensis_monAX Thioesterase 対照実験として。 MonAXはdiketide-SNACを加水分解したが、polyether-SNACを加水分解しなかった。 よって、polyether鎖の放出には関与しない。 ACC Q7BUF9 NITE Rifam_00540 PmId PMID 19103602: Structure and functional analysis of RifR, the type II thioesterase from the rifamycin biosynthetic pathway. (J Biol Chem. , 2009) Curator's comment: Amycolatopsis mediterranei_rifR RifR rifamycinの生合成遺伝子 RifRは、acyl-CoAsよりもacyl carrier domainのphosphopantetheinyl armからのacyl unitsを加水分解する(Steady-state kinetics)。 helical lidの運動が、RifR active siteへの基質のアクセスを調節する(立体構造解析)。 RifRがCoA基質よりACP基質への反応を好むことは、type II thioesteraseがcarrier domainsから異常unitsを除くようなhousekeeping functionsをすると考えられていることに一致する。
- aziD3 (Azino_00340, EU240558 50308-51456, +): putative acyl-CoA dehydrogenase. 5.1 general function; EC 1.3.99.-
  note: putative acyl-CoA dehydrogenase
  PMID 18635006: Characterization of the azinomycin B biosynthetic gene cluster revealing a different iterative type I polyketide synthase for naphthoate biosynthesis. (Chem Biol. , 2008) Curator's comment: Azinomycin B生合成遺伝子クラスターの報告。 aziD3: Acyl-CoA dehydrogenase AziD1, AziD2, AziD3はtailoring enzymeで、post-modificationsに関与するとしている。 AziD3は、二重結合を形成するためにC20-21で位置特異的にdehydrogenationに関与する可能性があるとしている。この二重結合はさらに酸化され、高活性のepoxide fragmentを形成しうる。配列解析のみ。 Family/Domain FD IPR013786, IPR006091, IPR009075 Curator's comment: [IPR013786] Acyl-CoA dehydrogenase/oxidase, N-terminal (Domain) 現在はIPR006092が削除され、このentryがPF02771を含む。 Molecular Function GO:0050660 flavin adenine dinucleotide binding GO:0016627 oxidoreductase activity, acting on the CH-CH group of donors --- [IPR006091] Acyl-CoA oxidase/dehydrogenase, central domain (Domain) Molecular Function GO:0003995 acyl-CoA dehydrogenase activity --- [IPR009075] Acyl-CoA dehydrogenase/oxidase C-terminal (Domain) 現在はIPR006090が削除され、このentryがPF00441を含む。 Molecular Function GO:0016627 oxidoreductase activity, acting on the CH-CH group of donors
- aziD2 (Azino_00350, EU240558 51462-52463, +): putative oxidoreductase. 5.1 general function
  note: putative acyl-CoA dehydrogenase family protein
  PMID 18635006: Characterization of the azinomycin B biosynthetic gene cluster revealing a different iterative type I polyketide synthase for naphthoate biosynthesis. (Chem Biol. , 2008) Curator's comment: Azinomycin B生合成遺伝子クラスターの報告。 aziD2: Acyl-CoA dehydrogenase AziD1,AziD2,AziD3はtailoring enzymeで、post-modificationsに関与するとしている。 配列類似性から、AziD2は2-amino-1,3-dicarbonyl基を与えるためにhydroxyl基を酸化する候補だと推定している。 Family/Domain FD IPR009075 Curator's comment: [IPR009075] Acyl-CoA dehydrogenase/oxidase C-terminal (Domain) 現在はIPR006090が削除され、このentryがPF00441を含む。 Molecular Function GO:0016627 oxidoreductase activity, acting on the CH-CH group of donors
- orf1 (Azino_00360, EU240558 52571-53686, +): Azinomycin B resistance protein DNA glycosylase/DNA binding protein. 4.4 resistance
  note: hypothetical protein
  PMID 18635006: Characterization of the azinomycin B biosynthetic gene cluster revealing a different iterative type I polyketide synthase for naphthoate biosynthesis. (Chem Biol. , 2008) PMID 26400161: Characterization of a novel DNA glycosylase from S. sahachiroi involved in the reduction and repair of azinomycin B induced DNA damage. (Nucleic Acids Res. , 2016) Curator's comment: [PMID: 18635006](2008) Azinomycin B生合成遺伝子クラスターの報告。 このORFはazi gene clusterの外にある。 azi gene clusterの右側の境界は、putative transposaseをコードするorf4と、二次代謝生合成に関与するものに有意な類似性のないhypothetic genes (orf1-3)によって判断された。 --- [PMID: 26400161](2016) Orf1は、新規DNA結合タンパク質としてゲノムDNAに大量に結合し薬物(azinomycin B)攻撃によるリスクを減少させ、新規DNA glycosylaseとしてazinomycin BによるDNA損傷に対し塩基除去修復システムを始動させる、bifunctional proteinである。
- orf2 (Azino_00370, EU240558 54252-53725, -): hypothetical protein. 5.4 hypothetical protein
  note: hypothetical protein
  PMID 18635006: Characterization of the azinomycin B biosynthetic gene cluster revealing a different iterative type I polyketide synthase for naphthoate biosynthesis. (Chem Biol. , 2008) Curator's comment: Azinomycin B生合成遺伝子クラスターの報告。 このORFはazi gene clusterの外にある。 azi gene clusterの右側の境界は、putative transposaseをコードするorf4と、二次代謝生合成に関与するものに有意な類似性のないhypothetic genes (orf1-3)によって判断された。
- orf3 (Azino_00380, EU240558 54572-54958, +): hypothetical protein. 5.4 hypothetical protein
  note: hypothetical protein
  PMID 18635006: Characterization of the azinomycin B biosynthetic gene cluster revealing a different iterative type I polyketide synthase for naphthoate biosynthesis. (Chem Biol. , 2008) Curator's comment: Azinomycin B生合成遺伝子クラスターの報告。 このORFはazi gene clusterの外にある。 azi gene clusterの右側の境界は、putative transposaseをコードするorf4と、二次代謝生合成に関与するものに有意な類似性のないhypothetic genes (orf1-3)によって判断された。
- Azino_00390 (Azino_00390, EU240558 55394-54771, -): orf4
- Azino_00400 (Azino_00400, EU240558 56232-55483, -): orf5
- Azino_00410 (Azino_00410, EU240558 56996-56247, -): orf6
- Azino_00420 (Azino_00420, EU240558 57114-57713, +): orf7
- Azino_00430 (Azino_00430, EU240558 57868-58323, +): orf8
- Azino_00440 (Azino_00440, EU240558 59205-58792, -): orf9
- Azino_00450 (Azino_00450, EU240558 59338-60198, +): orf10
- Azino_00460 (Azino_00460, EU240558 62064-60583, -): orf11

PKS Type: A: other, B: NRPS
Starter Unit: A: acetyl-CoA
Chain Length: A: 6
Sugar Unit: none
Activity: Antitumor
Composition: C31H33N3O11, Azinomycin B

References
Characterization of the azinomycin B biosynthetic gene cluster revealing a different iterative type I polyketide synthase for naphthoate biosynthesis. Zhao Q, He Q, Ding W, Tang M, Kang Q, Yu Y, Deng W, Zhang Q, Fang J, Tang G, Liu W. Chem Biol. 15 (2008) 693-705, PMID 18635006
Biosynthesis of 3-methoxy-5-methyl naphthoic acid and its incorporation into the antitumor antibiotic azinomycin B. Ding W, Deng W, Tang M, Zhang Q, Tang G, Bi Y, Liu W. Mol Biosyst. 6 (2010) 1071-81, PMID 20485749
Essential role of an unknown gene aziU3 in the production of antitumor antibiotic azinomycin B verified by utilizing optimized genetic manipulation systems for Streptomyces sahachiroi. Wang S, Zhao R, Liu K, Zhu M, Li A, He J. FEMS Microbiol Lett. 337 (2012) 147-54, PMID 23039858
Characterization of a novel DNA glycosylase from S. sahachiroi involved in the reduction and repair of azinomycin B induced DNA damage. Wang S, Liu K, Xiao L, Yang L, Li H, Zhang F, Lei L, Li S, Feng X, Li A, He J. Nucleic Acids Res. 44 (2016) 187-97, PMID 26400161
Polyketide Ring Expansion Mediated by a Thioesterase, Chain Elongation and Cyclization Domain, in Azinomycin Biosynthesis: Characterization of AziB and AziG. Mori S, Simkhada D, Zhang H, Erb MS, Zhang Y, Williams H, Fedoseyenko D, Russell WK, Kim D, Fleer N, Ealick SE, Watanabe CM. Biochemistry. 55 (2016) 704-14, PMID 26731610